Relations of Homo sapiens VPS13A in Comparative Toxicogenomics Database, through Pathway Commons
Pathway Commons computed the links between genes from records about chemicals. Many just mean that two genes share a chemical or a treatment in the cited papers.

VPS13A has its expression controlled by INS [PMID 28628672]; NOG [PMID 27188386]; PON1 [PMID 21673326].
VPS13A has its state changed by AQP7 [PMID 11972053, 32406909]; AQP9 [PMID 11972053, 19341753, 32406909]; AS3MT [PMID 28537708, 32406909]; CTSL [PMID 23968587, 32406909]; GSTO1 [PMID 16930657, 32406909]; PNP [PMID 12928150, 19248796, 32406909]; SLCO1B1 [PMID 16479312, 32406909].
VPS13A is affected by (-)-demecolcine [PMID 23649840]; (-)-epigallocatechin 3-gallate [PMID 22079256]; 3-isobutyl-1-methyl-7H-xanthine [PMID 28628672]; 4,4'-sulfonyldiphenol [PMID 28628672]; CGP 52608 [PMID 28238834]; Manganese [PMID 17175027]; N(alpha)-methyl-L-tryptophan [PMID 31054353]; Resveratrol [PMID 23557933]; Vincristine [PMID 23649840]; aristolochic acid A [PMID 33212167]; arsenite(3-) [PMID 32406909]; benzo[a]pyrene [PMID 20064835, 20106945, 21632981]; benzo[a]pyrene diol epoxide I [PMID 19150397, 26238291]; cadmium atom [PMID 35301059]; calcitriol [PMID 21592394]; clorgyline [PMID 19691856]; copper(II) sulfate [PMID 19549813]; cyclosporin A [PMID 25562108]; dexamethasone [PMID 28628672]; diuron [PMID 35967413]; dorsomorphin [PMID 27188386]; ethyl methanesulfonate [PMID 23649840]; formaldehyde [PMID 23649840]; indometacin [PMID 28628672]; manganese(II) chloride [PMID 17175027].
VPS13A is affected by methyl methanesulfonate [PMID 23649840]; methylmercury chloride [PMID 28001369]; paracetamol [PMID 21420995]; perfluorooctane-1-sulfonic acid [PMID 27153767]; potassium chromate [PMID 22079256]; testosterone [PMID 21592394]; trichostatin A [PMID 24935251]; valproic acid [PMID 23179753, 24935251, 25979313, 26272509, 27188386, 28001369 and 1 more]; zoledronic acid [PMID 28871336].
VPS13A is in a complex with G3BP1; RORA.